Weinstein_2000_AE1 (CellML model, repository ModelEngineering/ExplorerSB)

Publication: PMID 10894785

This is the CellML description of the Weinstein 2000 quantitative model of AE1 (Cl/HCO3 exchanger)
renal ion transport kidney medullary collecting duct

Component concentrations
  values: HCO3_int = 26 mM, HCO3_ext = 26 mM, Cl_int = 29 mM, Cl_ext = 20 mM
  d(HCO3_int)/dtime = 0
  d(HCO3_ext)/dtime = 0
  d(Cl_int)/dtime = 0
  d(Cl_ext)/dtime = 1